PSMD2
Type: protein
Organism: Homo sapiens
Identifier: Q13200
Protein name: 26S proteasome non-ATPase regulatory subunit 2

Curated causal relations that act on it:
1. MAP4K1 (Mitogen-activated protein kinase kinase kinase kinase 1) up-regulates the activity of PSMD2 by phosphorylation at Ser361 (ENNRFGGsGSQVDSA).
  Evidence (PMID 31843888; in vitro; done): Seven of these kinases (PIM1/2/3, MAP4K1/2, PKA, and NEK6) directly and robustly phosphorylated recombinant GST-Rpn1 at S361 in vitro (Fig. 3D and SI Appendix, Fig. S3 A and B).
2. MAP4K2 (Mitogen-activated protein kinase kinase kinase kinase 2) up-regulates the activity of PSMD2 by phosphorylation at Ser361 (ENNRFGGsGSQVDSA).
  Evidence (PMID 31843888; in vitro; done): Seven of these kinases (PIM1/2/3, MAP4K1/2, PKA, and NEK6) directly and robustly phosphorylated recombinant GST-Rpn1 at S361 in vitro (Fig. 3D and SI Appendix, Fig. S3 A and B).
3. NEK6 (Serine/threonine-protein kinase Nek6) up-regulates the activity of PSMD2 by phosphorylation at Ser361 (ENNRFGGsGSQVDSA).
  Evidence (PMID 31843888; in vitro; done): Seven of these kinases (PIM1/2/3, MAP4K1/2, PKA, and NEK6) directly and robustly phosphorylated recombinant GST-Rpn1 at S361 in vitro (Fig. 3D and SI Appendix, Fig. S3 A and B).
4. PIM1 (Serine/threonine-protein kinase pim-1) up-regulates the activity of PSMD2 by phosphorylation at Ser361 (ENNRFGGsGSQVDSA).
  Evidence (PMID 31843888; in vitro; done): Seven of these kinases (PIM1/2/3, MAP4K1/2, PKA, and NEK6) directly and robustly phosphorylated recombinant GST-Rpn1 at S361 in vitro (Fig. 3D and SI Appendix, Fig. S3 A and B).
5. PIM2 (Serine/threonine-protein kinase pim-2) up-regulates the activity of PSMD2 by phosphorylation at Ser361 (ENNRFGGsGSQVDSA).
  Evidence (PMID 31843888; in vitro; done): Seven of these kinases (PIM1/2/3, MAP4K1/2, PKA, and NEK6) directly and robustly phosphorylated recombinant GST-Rpn1 at S361 in vitro (Fig. 3D and SI Appendix, Fig. S3 A and B).
6. PIM3 (Serine/threonine-protein kinase pim-3) up-regulates the activity of PSMD2 by phosphorylation at Ser361 (ENNRFGGsGSQVDSA).
  Evidence (PMID 31843888; in vitro; done): Seven of these kinases (PIM1/2/3, MAP4K1/2, PKA, and NEK6) directly and robustly phosphorylated recombinant GST-Rpn1 at S361 in vitro (Fig. 3D and SI Appendix, Fig. S3 A and B).
7. PKA (protein family: PRKACA, PRKACG, PRKACB) up-regulates the activity of PSMD2 by phosphorylation at Ser361 (ENNRFGGsGSQVDSA).
  Evidence (PMID 31843888; in vitro; done): Seven of these kinases (PIM1/2/3, MAP4K1/2, PKA, and NEK6) directly and robustly phosphorylated recombinant GST-Rpn1 at S361 in vitro (Fig. 3D and SI Appendix, Fig. S3 A and B).
8. bortezomib (chemical) down-regulates the activity of PSMD2 by chemical inhibition.
  Evidence (PMID 21504411; Homo sapiens, myeloma cell): Proteasome inhibition is a modern and surprisingly successful approach how to cancer treatment. Bortezomib (Velcade®) is a first-in-class proteasome inhibitor and has been approved for first-line treatment of multiple myeloma and second-line treatment of mantle cell lymphoma.
9. UBE3A (Ubiquitin-protein ligase E3A) destabilizes PSMD2 by ubiquitination.
  Evidence (PMID 28559284; Homo sapiens, HEK-293 cell): Our experiments collectively suggest that UBE3A stimulates Wnt pathway activation by interacting with, ubiquitinating, and reducing the levels of multiple (PSMB1, PSMC2, PSMD2, and PSMD7) proteasome subunits.